# L10_leader regulon

Organism: Oceanobacillus iheyensis HTE831
Source: RegPrecise 3
Regulator type: RNA regulatory element
Size: 2 genes in 1 operons
Method: comparative genomics reconstruction; positions are relative to the first gene's start codon

Regulated operons:
- rplJ-rplL. Element: AAAAAGAATACGTTA... at -219 (score 86.1). Genes: rplJ (OB0109): 50S ribosomal protein L10; rplL (OB0110): LSU ribosomal protein L7/L12 (P1/P2).

Biological process: Ribosome biogenesis
Regulator family: RF00557
Regulog: L10_leader - Bacillales
